Reaction: E-Pyridine-3-aldoxime <-> H2O + E-Pyridine-3-nitrile (SABIO-RK)
MetaNetX Reaction: MNXR116214
MetaCyc Reaction: R312-RXN

Rhodococcus globerulus: Ammonia-lyases (EC 4.3.1), oxd (Q76EV4). Source: A gene cluster responsible for alkylaldoxime metabolism coexisting with nitrile hydratase and amidase in Rhodococcus globerulus A-4 (PMID 14556637).
  - E-Pyridine-3-aldoxime => E-Pyridine-3-nitrile + H2O; recombinant; pH 7, 30 °C; Vmax/Km(E-Pyridine-3-aldoxime) 5e-05 katal M^-1 g^-1, Vmax 1.083e-06 katal g^-1, Km(E-Pyridine-3-aldoxime) 0.02 M, concentration(E-Pyridine-3-aldoxime) 0.005 M